Pathway figure: Perforin: an important player in immune response.
Paper: Perforin: an important player in immune response. Iwona Osińska, et al. Cent Eur J Immunol. 2014;39(1):109-115. PMC4439970, Fig. 4
Possible Homo sapiens genes, matched automatically to the figure's text: IFNA17, IFNA16, IFNA13, IFNA21, FAS, IFNA4, IFNA5, IFNA14, IFNA2, IFNA10, IFNW1, IFNB1, IFNK, IFNA1, FASLG, TNF, IFNA6, IFNA8, IFNA7

Caption: The mechanisms of pancreatic β-cell destruction (according to [] – modified): A) perforin and granzyme-dependent pathway; B) Fas/FasL interaction-dependent pathway (in case of perforin deficiency, CTLs use this method of apoptosis induction); C) cell survival (no perforin or Fas deficiency on β cells) – in vitro conditions
